Pathway figure: Polycomb Group (PcG) Proteins and Human Cancers: Multifaceted Functions and Therapeutic Implications
Paper: Polycomb Group (PcG) Proteins and Human Cancers: Multifaceted Functions and Therapeutic Implications. Wei Wang, et al. Med Res Rev. ;35(6):1220-1267. PMC4718713, F6
Candidate Homo sapiens genes, from OCR of the figure and alias matching: RYBP, BID, FADD, APAF1, BAX, MDM2, RNF2, DAXX

Caption: RYBP enhances Fas-induced apoptosis. When the Fas receptor is bound by a ligand, the adaptor molecule Fas-associated protein with death domain (FADD), interacts with procaspase-8 and procaspase-10 to form the death-inducing signaling complex (DISC). RYBP interacts with FADD and caspases-8 and -10, enhancing the formation of the DISC and promoting Fas-mediated apoptosis. RYBP also binds to HIPPI and promotes neuronal apoptosis. RYBP forms a ternary complex with p53 and MDM2, preventing p53 ubiquitination and degradation. On the other hand, ring finger protein 2 (RNF2), an E3 ubiquitin ligase, promotes p53 ubiquitination but stabilizes MDM2, inhibiting its autoubiquitination.
